EC 2.4.1.319: beta-1,4-mannooligosaccharide phosphorylase

Class: Transferases (EC 2.-.-.-) > Glycosyltransferases (EC 2.4.-.-) > Hexosyltransferases (EC 2.4.1.-)
Reaction catalysed:
- [(1->4)-beta-D-mannosyl](n) + phosphate = [(1->4)-beta-D-mannosyl](n-1) + alpha-D-mannose 1-phosphate
Rhea reactions: [(1->4)-beta-D-mannosyl](n) + phosphate = [(1->4)-beta-D-mannosyl](n-1) + alpha-D-mannose 1-phosphate (RHEA:45772)
Comments:
- The enzyme, isolated from the ruminal bacterium Ruminococcus albus, catalyzes the reversible phosphorolysis of beta-1,4-mannooligosaccharide with a minimum size of three monomers.

Swiss-Prot proteins (1 in 1 organisms):
- Hominimerdicola alba (strain ATCC 27210 / DSM 20455 / JCM 14654 / NCDO 2250 / 7) (Ruminococcus albus): Rumal_0099 (E6UBR9)
